Enriched Pathways of Calcium Regulation, Cellular/Oxidative Stress, Inflammation, and Cell Proliferation Characterize Gluteal Muscle of Standardbred Horses between Episodes of Recurrent Exertional Rhabdomyolysis
Enriched Pathways of Calcium Regulation, Cellular/Oxidative Stress, Inflammation, and Cell Proliferation Characterize Gluteal Muscle of Standardbred Horses between Episodes of Recurrent Exertional Rhabdomyolysis. Stephanie J. Valberg, et al. Genes (Basel). 2022 Oct;13(10):1853. PMC9601720, F3

Illustration of convergent pathways for differentially expressed genes and proteins. The number and cellular location of up and downregulated differentially expressed genes (DEG) categorized by convergent pathways for GO terms in biological processes (see for specific GO terms and genes) were combined with the number of up and down regulated significantly differentially expressed proteins (DEP) (see and for specific proteins) in RER-susceptible compared to control horses. The number of genes corresponds to the number of genes in the GO term with the largest gene set for the convergent pathway (). DEP and DEG for processes of purine nucleotide metabolism, the electron transfer system (ETS), tricarboxylic acid cycle (TCA) and fat metabolism are depicted within the mitochondrion. Between episodes of rhabdomyolysis, RER-susceptible horses showed upregulation of cellular inflammation, cellular/oxidative stress response, cell regeneration, protein modification and sarcomere proteins. Metabolic pathways were highlighted in the GO analysis in RER-susceptible horses with a notable increase in expression of proteins and decrease in expression of genes related to oxidative metabolism, amino acid, and polysaccharide metabolism. DEG in sarcoplasmic reticulum calcium (CA) transport included downregulation of the dihydropyridine receptor (CACNA2D1) and fast twitch calsequestrin (CASQ1) and upregulation of slow twitch CASQ2. There was no DEP related to calcium regulation in RER-susceptible versus control horses.
